AF188287 | Myxo_00010 | 1 | 834 | + | phosphopantetheinyl transferase | mtaA | | 1.4 Other |
AF188287 | Myxo_00020 | 1388 | 13399 | + | polyketide synthase | mtaB | | 1.1 PKS |
AF188287 | Myxo_00030 | 13537 | 17409 | + | non-ribosomal peptide synthetase | mtaC | | 1.2 NRPS |
AF188287 | Myxo_00040 | 17406 | 27281 | + | non-ribosomal peptide synthetase/polyketide synthase | mtaD | | 1.3 PKS/NRPS hybrid |
AF188287 | Myxo_00050 | 27340 | 33183 | + | polyketide synthase | mtaE | | 1.1 PKS |
AF188287 | Myxo_00060 | 33188 | 37270 | + | polyketide synthase | mtaF | | 1.1 PKS |
AF188287 | Myxo_00070 | 37285 | 42537 | + | non-ribosomal peptide synthetase | mtaG | glycine | 1.2 NRPS | biosynthetic gene cluster (DoBISCUIT)

Organism: Allostigmatella aurantiaca DW4/3-1; strain DW4/3-1

Genes, in cluster order
- mtaD (Myxo_00040, AF188287 17406-27281, +): non-ribosomal peptide synthetase/polyketide synthase. 1.3 PKS/NRPS hybrid
  note: PKS/NRPS; MtaD module 1: peptide synthetase domains: heterocyclisation, adenylation, PCP note: motif with weak homology to putative NAD binding proteins from; Pyrococcus species located between adenylation core regions A9 and A10; this motif may be involved in thiazole formation from the proposed thiazoline intermediate of the biosynthesis of myxothiazol; similar to the motif found in MtaC; MtaD module 2: polyketide synthase domains: KS, AT, DH, KR, ACP
  modules and substrates: 4; 5 malonyl-CoA
  domain order (lower case is inactive): C - A - PCP - KS - AT - DH - KR - ACP
  PMID 10601310: New lessons for combinatorial biosynthesis from myxobacteria. The myxothiazol biosynthetic gene cluster of Stigmatella aurantiaca DW4/3-1. (J Biol Chem. , 1999) Curator's comment: Myxothiazol生合成gene clusterの同定論文。 MtaD: NRPS+PKS domains (Module 1: Heterocyclization, adenylation, PCP) (Module 2: KS, AT, DH, KR, ACP) MtaDは、2つめのthiazole環形成を担うNRPSと、それに続くmalonyl-CoAによる鎖延長を担うPKSをコードするhybrid enzyme。
- mtaE (Myxo_00050, AF188287 27340-33183, +): polyketide synthase. 1.1 PKS
  note: PKS; polyketide synthase domains: KS, AT, O-Methyltransferase, KR, ACP
  modules and substrates: 6 methylmalonyl-CoA; not conserved YASHS(Y->V)
  domain order (lower case is inactive): KS - AT - OM - KR - ACP
  PMID 10601310: New lessons for combinatorial biosynthesis from myxobacteria. The myxothiazol biosynthetic gene cluster of Stigmatella aurantiaca DW4/3-1. (J Biol Chem. , 1999) Curator's comment: Myxothiazol生合成gene clusterの同定論文。 MtaE: PKS domains (KS, AT, O-MT, KR, ACP) PKS genes mtaE and mtaFはSAM-dependent methyltransferasesに相同性のあるdomainを含む。これらはO-methyltransferasesに似ている。 よってMtaEのMT domainはmyxothiazol生成でhydroxyl基のO-methylationを触媒すると推定される。
- mtaF (Myxo_00060, AF188287 33188-37270, +): polyketide synthase. 1.1 PKS
  note: PKS; polyketide synthase domains: KS, AT, O-Methyltransferase, ACP
  modules and substrates: 7 malonyl-CoA
  domain order (lower case is inactive): KS - AT - OM - ACP
  PMID 10601310: New lessons for combinatorial biosynthesis from myxobacteria. The myxothiazol biosynthetic gene cluster of Stigmatella aurantiaca DW4/3-1. (J Biol Chem. , 1999) Curator's comment: Myxothiazol生合成gene clusterの同定論文。 MtaF: PKS domains (KS, AT, O-MT, ACP) PKS genes mtaE and mtaFはSAM-dependent methyltransferasesに相同性のあるdomainを含む。これらはO-methyltransferasesに似ている。 MtaFにはKR or DH domainがないため、beta-keto中間体のenol型がMtaFのMT domainによって直ちにメチル化され、beta-methoxy-acrylateが生成される。
- mtaG (Myxo_00070, AF188287 37285-42537, +): non-ribosomal peptide synthetase. glycine; 1.2 NRPS

PKS Type: PKS-NRPS hybrid
Starter Unit: 3-methylbutyryl-CoA
Chain Length: 6
Sugar Unit: none
Classification: Peptide-Polyketide Hybrid
Activity: Antifungal
Composition: A: C25H33N3O3S2, Myxothiazol

References
New lessons for combinatorial biosynthesis from myxobacteria. The myxothiazol biosynthetic gene cluster of Stigmatella aurantiaca DW4/3-1. Silakowski B, Schairer HU, Ehret H, Kunze B, Weinig S, Nordsiek G, Brandt P, Blocker H, Hofle G, Beyer S, Muller R. J Biol Chem. 274 (1999) 37391-9, PMID 10601310
The mtaA gene of the myxothiazol biosynthetic gene cluster from Stigmatella aurantiaca DW4/3-1 encodes a phosphopantetheinyl transferase that activates polyketide synthases and polypeptide synthetases. Gaitatzis N, Hans A, Muller R, Beyer S. J Biochem. 129 (2001) 119-24, PMID 11134965
Melithiazol biosynthesis: further insights into myxobacterial PKS/NRPS systems and evidence for a new subclass of methyl transferases. Weinig S, Hecht HJ, Mahmud T, Muller R. Chem Biol. 10 (2003) 939-52, PMID 14583260
A unique mechanism for methyl ester formation via an amide intermediate found in myxobacteria. Muller I, Weinig S, Steinmetz H, Kunze B, Veluthoor S, Mahmud T, Muller R. Chembiochem. 7 (2006) 1197-205, PMID 16807964